A biochemical reaction

## Equation
Luteoforol + NADP+ <=> Eriodictyol + NADPH + H+

## Compounds
* NADPH (C00005, C21H30N7O17P3)
* NADP+ (C00006, C21H29N7O17P3)
* H+ (C00080, H)
* Eriodictyol (C05631, C15H12O6)
* Luteoforol (C05907, C15H14O6)

## Substrate-product pairs
* NADPH / NADP+ (RC00001)
* Eriodictyol / Luteoforol (RC00234)

## Pathways
* Flavonoid biosynthesis (map00941)

Name of this reaction: (2S)-flavan-4-ol:NADP+ 4-oxidoreductase
KEGG reaction R04901
Also called: cis-3,4-leucopelargonidin:NADP+ 4-oxidoreductase

## Enzymes
* flavanone 4-reductase (EC 1.1.1.234)

## Orthologs
* bifunctional dihydroflavonol 4-reductase/flavanone 4-reductase (DFR, K13082): Arabidopsis DFR

## Comment
* flavanone 4-reductase
* dihydroflavonol 4-reductase
